A compound

Properties:
* Formula: C22H26N2O4
* Exact mass: 382.1893
* Mol weight: 382.45

Name of this compound: Akuammine
KEGG compound C09027

Cross-references:
* CAS: 3512-87-6
* PubChem: 11219
* KNApSAcK: C00001682
* NIKKAJI: J14.879B
